Modeling Integrated Cellular Machinery Using Hybrid Petri-Boolean Networks
Modeling Integrated Cellular Machinery Using Hybrid Petri-Boolean Networks. Natalie Berestovsky, et al. PLoS Comput Biol. 2013 Nov;9(11):e1003306. PMC3820535, F7

Graphical representation of glucose system. Red shapes are Petri net places (signaling and metabolism), and small black squares on the arrows represent Petri net transitions (dashed lines correspond to enzymatic interactions). Green squares are Boolean network elements for regulatory components. Blue ovals are also Petri net places and correspond to interconnection elements. The Petri-to-Boolean arithmetic conditions are noted on/through red arrows (specific values are defined in the section of parametrizing the model). The Boolean-to-Petri connections are indicated with green arrows. The initial condition defined by vector , is set as follows: all Petri net places have 0 tokens except ADP, which has 10 tokens; all Boolean network elements are set to 0. See caption of for more details about the representation.

Possible Homo sapiens genes, matched automatically to the figure's text: CDC42, TF, ST11, GPD1, MAX
